Regulon: MYB41 regulon
Species: Arabidopsis thaliana
Database: ATRM (Arabidopsis Transcriptional Regulatory Map)
Regulator gene: AT4G28110, myb domain protein 41

Repressed targets (2):
- MYB74 (AT4G05100), myb domain protein 74: PMID 19211694
- MYB40 (AT5G14340), myb domain protein 40: PMID 19211694
